Candidate Homo sapiens genes, from OCR of the figure and alias matching: TLR4, TLR2, CD46, MTOR, STAT3, AHR, SIRT1, PBX1, IL10
Candidate Mus musculus genes, from OCR of the figure and alias matching: Tlr2, Cd46, Mtor, Hif1a, Stat3, Ahr, Sirt1, Pbx1, H3, Il10

Caption: IL-10 production is metabolically regulated. (A) Macrophages stimulated via TLR4 undergo a metabolic reprogramming toward glycolysis, which leads to the production of lactate and also to a break of the TCA cycle. As a result, succinate accumulates and activates HIF-1α, and the transcription of the Il1b gene is enhanced. Inhibition of this reprogramming, via the metabolic regulator PKM2 or during infection with M. tuberculosis, inhibits Il1b gene transcription, while promoting that of Il10. An increase of IL-10 production as a result of enhanced fatty acid metabolism has also been described, and is mediated by the transcription factor PBX1. In DCs, the maintenance of the pyruvate flux downstream of zymosan stimulation has been shown to reinforce the presence of acetylated histone 3 at the Il10 gene promoter, thus favoring IL-10 production. Other metabolic regulators, such as AMPK and mTOR, and metabolites, such as ATP, lactate, or butyrate, also contribute to IL-10 production by DCs, in different settings, but the molecular mechanisms in place remain largely unknown. (B) Gut microbiota derived short chain fatty acids signal through GPR43 and activate STAT3 and mTOR in differentiated Th1 cells, up-regulating the expression of Blimp-1 and consequently that of IL-10. In IL-27–induced Tr1 cells, IL-27R signaling induces the oxysterol 25-hydroxycholesterol (25-OHC). 25-OHC activates liver X receptor (LXR) and presumably decreases the expression of the transcription factor Blimp-1, thus limiting the expression of the Il10 gene. In IL-27–differentiated Tr1 cells, extracellular ATP (eATP) has been shown to increase the amounts of HIF-1α and consequently reduce those of AhR. This stabilization of HIF-1α also occurs under hypoxic conditions. Given the role of AhR in enhancing IL-10 expression in Tr1 cells, HIF-1α stabilization ultimately decreases IL-10 production. The Th1 switching from IFN-γ single-producing cells, to IFN-γ/IL-10 double-producing ones, and eventually IL-10 single-producing cells, is coupled to the biosynthesis of cholesterol, via cMaf. In Th17 cells, a short chain fatty acid, pentanoate, has been suggested to inhibit AMPK activation, thus releasing the mTOR pathway, increasing the glycolytic flux, and leading to the production of IL-10. In parallel, through an epigenetic-mediated mechanism, pentanoate reduces IL-17A expression.
Paper: Biology and therapeutic potential of interleukin-10. Margarida Saraiva, et al. J Exp Med. 2020 Jan 6;217(1):e20190418. PMC7037253, F1
Pathway figure: IL-10 production is metabolically regulated
